# Coagulation factor VII (gene F7, UniProt P08709, HMDBP02013, locus 13q34); also called Eptacog alfa, Factor VII heavy chain, Factor VII light chain, Proconvertin, SPCA, Serum prothrombin conversion accelerator

Organism: Homo sapiens
EC: 3.4.21.21
Location: Secreted
General function: Involved in calcium ion binding
Specific function: Initiates the extrinsic pathway of blood coagulation. Serine protease that circulates in the blood in a zymogen form. Factor VII is converted to factor VIIa by factor Xa, factor XIIa, factor IXa, or thrombin by minor proteolysis. In the presence of tissue factor and calcium ions, factor VIIa then converts factor X to factor Xa by limited proteolysis. Factor VIIa will also convert factor IX to factor IXa in the presence of tissue factor and calcium
Domains: Trypsin (PF00089), EGF (PF00008), Gla (PF00594)

## Pathways
Acenocoumarol Action Pathway (SMP00269); Alteplase Action Pathway (SMP00280); Aminocaproic Acid Action Pathway (SMP00286); Anistreplase Action Pathway (SMP00281); Aprotinin Action Pathway (SMP00288); Ardeparin Action Pathway (SMP00275); Argatroban Action Pathway (SMP00276); Bivalirudin Action Pathway (SMP00277); Coagulation (SMP00586); Dicoumarol Action Pathway (SMP00656); Dicumarol Action Pathway (SMP00270); Enoxaparin Action Pathway (SMP00272); Fondaparinux Action Pathway (SMP00273); Heparin Action Pathway (SMP00274); Lepirudin Action Pathway (SMP00278); Phenindione Action Pathway (SMP00655); Phenprocoumon Action Pathway (SMP00271); Reteplase Action Pathway (SMP00285); Streptokinase Action Pathway (SMP00282); Tenecteplase Action Pathway (SMP00283); Tranexamic Acid Action Pathway (SMP00287); Urokinase Action Pathway (SMP00284); Warfarin Action Pathway (SMP00268); Ximelagatran Action Pathway (SMP00279)

## Associated metabolites
Calcium; Menadione (PMID 17139284, 17016423)

## Gene Ontology
Component: extracellular region
Function: cation binding; serine-type endopeptidase activity; endopeptidase activity; peptidase activity, acting on l-amino acid peptides; peptidase activity; ion binding; metal ion binding; binding; calcium ion binding; catalytic activity; hydrolase activity
Process: metabolic process; blood coagulation; hemostasis; regulation of body fluid levels; multicellular organismal process; proteolysis; protein metabolic process; macromolecule metabolic process

## References
PMID 15489334, PMID 15057823, PMID 10391209, PMID 2511201, PMID 2129367, PMID 3486420, PMID 3037537, PMID 16292673, PMID 3264725, PMID 8043443, PMID 1904059, PMID 8598903, PMID 9925787, PMID 9692950, PMID 2070047, PMID 1634227, PMID 8364544, PMID 8242057, PMID 8204879, PMID 7860081, PMID 7981691, PMID 7974346, PMID 8652821, PMID 8844208, PMID 8883260, PMID 9576180, PMID 9452082, PMID 11091194, PMID 11129332, PMID 10862079, PMID 10984565